MNXR169283: reaction in the MetaNetX namespace

Reaction: AH2 + O2 + (5S)-hydroxy-(6E,8Z,11Z,14Z)-eicosatetraenoate = A + (5S,11R)-dihydroxy-(6E,8Z,12E,14Z)-eicosatetraenoate + H2O
Not balanced or not checked.
Compounds:
- AH2 (MNXM1105763; chebi:17499), H4*, charge 0, SMILES [H][*]([H])([H])[H]
- O2 (MNXM735438; chebi:15379), O2, charge 0, SMILES O=O
- (5S)-hydroxy-(6E,8Z,11Z,14Z)-eicosatetraenoate (MNXM739655; chebi:90632), C20H31O3, charge -1, SMILES CCCCC/C=C\C/C=C\C/C=C\C=C\[C@@H](O)CCCC(=O)[O-]
- A (MNXM35; chebi:13193), H4*, charge 0, SMILES [H][*]([H])([H])[H]
- (5S,11R)-dihydroxy-(6E,8Z,12E,14Z)-eicosatetraenoate (MNXM38415; chebi:90810), C20H31O4, charge -1, SMILES CCCCC/C=C\C=C\[C@H](O)C/C=C\C=C\[C@@H](O)CCCC(=O)[O-]
- H2O (WATER; mnx:WATER), H2O, charge 0, SMILES [H]O[H]

The same reaction in each source database:
- Rhea 48804: (5S)-hydroxy-(6E,8Z,11Z,14Z)-eicosatetraenoate + AH2 + O2 = (5S,11R)-dihydroxy-(6E,8Z,12E,14Z)-eicosatetraenoate + A + H2O
